Participants:
- D-glyceraldehyde: CHEBI:17378; formula C3H6O3, charge 0; SMILES O=C[C@H](O)CO
- pyruvate: CHEBI:15361; formula C3H3O3, charge -1; SMILES CC(=O)C(=O)[O-]
- 2-dehydro-3-deoxy-L-galactonate [2-keto-3-deoxy-L-galactonate]: CHEBI:75545; formula C6H9O6, charge -1; SMILES O=C([O-])C(=O)C[C@H](O)[C@@H](O)CO
Reaction SMILES (left to right): [H]C(=O)[C@H](O)CO.CC(=O)C(=O)[O-]>>O=C([O-])C(=O)C[C@H](O)[C@@H](O)CO
Status: approved, chemically balanced.

Enzymes curated in Swiss-Prot (19 proteins, 17 organisms):
- Actinobacillus pleuropneumoniae (Haemophilus pleuropneumoniae): hpc, Hydroxypyruvate/pyruvate aldolase (B4XH86; experimental)
- Agrobacterium fabrum (strain C58 / ATCC 33970) (Agrobacterium tumefaciens (strain C58)): Atu1014, Hydroxypyruvate/pyruvate aldolase (A9CJL2; experimental)
- Chromohalobacter israelensis (strain ATCC BAA-138 / DSM 3043 / CIP 106854 / NCIMB 13768 / 1H11) (Chromohalobacter salexigens): Csal_2517, Hydroxypyruvate/pyruvate aldolase (Q1QUJ4; experimental)
- Cupriavidus necator (strain ATCC 17699 / DSM 428 / KCTC 22496 / NCIMB 10442 / H16 / Stanier 337) (Ralstonia eutropha): H16_B1180, Hydroxypyruvate/pyruvate aldolase (Q0K203; experimental)
- Deinococcus radiodurans (strain ATCC 13939 / DSM 20539 / JCM 16871 / CCUG 27074 / LMG 4051 / NBRC 15346 / NCIMB 9279 / VKM B-1422 / R1): DR_A0291, Hydroxypyruvate/pyruvate aldolase (Q9RYM1; experimental)
- Delftia acidovorans (strain DSM 14801 / SPH-1): Daci_0292, Hydroxypyruvate/pyruvate aldolase (A9BQY3; experimental)
- Escherichia coli (strain ATCC 8739 / DSM 1576 / NBRC 3972 / NCIMB 8545 / WDCM 00012 / Crooks): hpcH, 4-hydroxy-2-oxo-heptane-1,7-dioate aldolase (B1IS70; experimental)
- Escherichia coli (strain K12): garL, 5-keto-4-deoxy-D-glucarate aldolase (P23522; experimental); rhmA, 2-keto-3-deoxy-L-rhamnonate aldolase (P76469; experimental)
- Escherichia coli O7:K1 (strain IAI39 / ExPEC): garL, 5-keto-4-deoxy-D-glucarate aldolase (B7NJZ1; experimental)
- Paraburkholderia phytofirmans (strain DSM 17436 / LMG 22146 / PsJN) (Burkholderia phytofirmans): Bphyt_0320, Hydroxypyruvate/pyruvate aldolase Bphyt_0320 (B2T1L6; experimental); Bphyt_5830, Hydroxypyruvate/pyruvate aldolase Bphyt_5830 (B2TGJ0; experimental)
- Parvibaculum lavamentivorans (strain DS-1 / DSM 13023 / NCIMB 13966): Plav_1789, Hydroxypyruvate/pyruvate aldolase (A7HU24; experimental)
- Pseudomonas aeruginosa: PA50071_1, Hydroxypyruvate/pyruvate aldolase (A0A081HJP9; experimental)
- Rhizobium etli (strain ATCC 51251 / DSM 11541 / JCM 21823 / NBRC 15573 / CFN 42): RHE_CH02300, Pyruvate aldolase (Q2K7V6; experimental)
- Rhizorhabdus wittichii (strain DSM 6014 / CCUG 31198 / JCM 15750 / NBRC 105917 / EY 4224 / RW1) (Sphingomonas wittichii): Swit_5035, Hydroxypyruvate/pyruvate aldolase (A0A9J9HGY6; experimental)
- Roseobacter denitrificans (strain ATCC 33942 / OCh 114) (Erythrobacter sp. (strain OCh 114)) (Roseobacter denitrificans): RD1_0304, Hydroxypyruvate/pyruvate aldolase (Q16DB5; experimental)
- Roseovarius nubinhibens (strain ATCC BAA-591 / DSM 15170 / ISM): ISM_08390, Hydroxypyruvate/pyruvate aldolase (A3SLS0; experimental)
- Sagittula stellata (strain ATCC 700073 / DSM 11524 / E-37): SSE37_03955, Hydroxypyruvate/pyruvate aldolase (A3K1H1; experimental)

These participants make up RHEA:80055: D-glyceraldehyde + pyruvate = 2-dehydro-3-deoxy-L-galactonate
Comment: Published in: DOI=10.1039/C6GC02652D de Berardinis V., Guerard-Helaine C., Darii E., Bastard K., Helaine V., Mariage A., Petit J.-L., Poupard N., Sanchez-Moreno I., Stam M., Gefflaut T., Salanoubat M., Lemaire M. Expanding the reaction space of aldolases using hydroxypyruvate as a nucleophilic substrate Green Chem. 19:519-526 (2017)
